EC 3.2.1.109: endogalactosaminidase (BRENDA)
Reaction: Endohydrolysis of (1->4)-alpha-D-galactosaminidic linkages in poly(D-galactosamine)
Class: Hydrolases > Glycosylases > Glycosidases, i.e. enzymes that hydrolyse O- and S-glycosyl compounds

Reissig, J.L; Lai, H.H.; Glasgow, J.E. An endogalactosaminidase from Streptomyces griseus (1975), Can. J. Biochem., 53, 1237-1249.
Organisms: Streptomyces griseus
Natural substrates and products: polygalactosaminoglycan + H2O -> ? (high molecular weight substrate obtained from Neurospora)
Substrates and products: sporeling detaching activity, not: N-acetyl-oligogalactosaminoglycan and chitosan; oligogalactosaminoglycan + H2O -> ? (endohydrolysis of 1,4-alpha-galactosaminidic linkages); polygalactosaminoglycan + H2O -> galactosamine + GalNalpha1-4GalN + GalNalpha1-4GalNalpha1-4GalN + GalNalpha1-4GalNalpha1-4GalNalpha1-4GalN + GalNalpha1-4GalNalpha1-4GalNalpha1-4GalNalpha1-4GalN (high molecular weight substrate obtained from Neurospora)
Inhibitors (-): Cu2+; EDTA
Localisation: extracellular
Source tissue: culture filtrate
pH optimum: 5.4 (sporeling-detaching activity)
pH range: 3-8 (very low activity at pH 3 and 8)
Temperature optimum: 35 °C (assay at)
pH stability: 2 (20°C, inactivated within a few min); 7 (quite stable at neutrality)
Thermal stability: heat stability increases at less acid pH; 20 °C (pH 2, inactivated within a few min); 100 °C (half-life: 3 min)
Stability: repeated freezing and thawing, no loss of activity
Storage: -20°C, 8 months, distilled water, stable to repeated freezing and thawing

Tamura, J.i.; Takagi, H.; Kadowaki, K. Purification and some properties of the endo alpha-1,4 polygalactosaminidase from Pseudomonas sp. (1988), Agric. Biol. Chem., 52, 2475-2484.
Organisms: Pseudomonas sp., Pseudomonas sp. 881
Protein: 881 [Pseudomonas sp., Pseudomonas sp. 881]
Substrates and products: polygalactosaminoglycan + H2O -> galactosamine + GalNalpha1-4GalN + GalNalpha1-4GalNalpha1-4GalN + GalNalpha1-4GalNalpha1-4GalNalpha1-4GalN + GalNalpha1-4GalNalpha1-4GalNalpha1-4GalNalpha1-4GalN (alpha-1,4-linkage) [Pseudomonas sp., Pseudomonas sp. 881]
KM: 0.05% polygalactosaminoglycan [Pseudomonas sp.]
Localisation: extracellular [Pseudomonas sp.]
Source tissue: culture filtrate [Pseudomonas sp.]
Subunits: monomer (1 * 31000, SDS-PAGE) [Pseudomonas sp.]
Molecular weight: 31000 Da (gel filtration, SDS-PAGE) [Pseudomonas sp.]
pH optimum: 5 [Pseudomonas sp.]
Temperature optimum: 50 °C [Pseudomonas sp.]
pH stability: 4-7 (citrate-phosphate buffer) [Pseudomonas sp.]
Thermal stability: 70 °C (15 min, 60% loss of activity) [Pseudomonas sp.]